YPR097W, hypothetical protein (Saccharomyces cerevisiae S288c)
============================================================

Lipid-related gene in the LIPID MAPS Proteome Database (LMP007104). Gene ID 856212. UniProt Q06839.

Synonyms: -
Similarity: Contains 1 PX (phox homology) domain
Similarity: Contains 1 PX (phox homology) domain. {ECO:0000255 PROSITE-ProRule:PRU00147}.
Subcellular Location: Mitochondrion membrane {ECO:0000305}; Peripheral membrane protein {ECO:0000305}.
Subcellular Location: Mitochondrion membrane ; Peripheral membrane protein .
GO function: phosphatidylinositol binding (IDA)
GO component: membrane (IEA); mitochondrion (IEA)
Domains: DUF3818_PX-associated; PX-associated; Phox homologous domain